MNXR95437: Adenosylcobyric acid synthase

Reaction: Adenosyl-cobyrinate-a-c-diamide + 4 L-glutamine + 4 ATP + 4 H2O = Adenosylcobyric-acid + 4 ADP + 4 L-glutamate + 4 phosphate
Not balanced or not checked.

The same reaction in each source database:
- BiGG ADCOBNSYN (Adenosylcobyric acid synthase): 4 ADP C10H12N5O10P2 + 4 L-Glutamate + 4 H+ + 4 Phosphate + Adenosylcobyric-acid = 4 ATP C10H12N5O13P3 + 4 L-Glutamine + 4 H2O H2O + Adenosyl-cobyrinate-a-c-diamide
